Possible Homo sapiens genes, matched automatically to the figure's text: DKK1, CXCL10, CAT, BATF3, FOXP3, IDO1
Possible Mus musculus genes, matched automatically to the figure's text: Dkk1, Cxcl10, Cat, cla, Batf3, Foxp3, Ido1

Caption: (A) Activation of WNT/β-catenin pathway in malignant cells inhibits secretion of C-C motif chemokine ligand 4 (CCL4) that is required for the recruitment of basic leucine zipper ATF-like transcription factor 3 (BATF3)-dependent dendritic cells (DCs) to the tumor microenvironment. This results in reduced levels of DC-derived C-X-C motif chemokine ligand 10 (CXCL10) and limited CD8+ cytotoxic T cell (CTL) infiltration and hence defective cross-priming. Inhibition of glycogen synthase kinase 3 (GSK3) in cancer cells promotes β-catenin activation and consequent stabilization of programmed cell death ligand 1 (PD-L1) that drives CTL exhaustion upon interaction with PD-1. The secretion of dickkopf WNT signaling pathway inhibitor 1 (DKK1) by latent metastatic cells prevents natural killer (NK) cell-dependent cancer cell lysis by reducing the expression of NK cell activating ligands (NKALs) that engage NK cell activatory receptors (NKARs). (B) Canonical WNT/β-catenin in myeloid-derived suppressor cells (MDSCs) inhibits their accumulation and ability to infiltrate malignant lesions, resulting in increased recruitment of CTLs. GSK3 inhibition and β-catenin overexpression in NK cells result in the upregulation of transcription factors responsible for NK cell maturation, hence stimulating NK cell effector function. While enforced expression of β-catenin favors regulatory T (TREG) cell survival in vitro, activation of transcription factor 1 (TCF1, encoded by TCF7) downstream of canonical WNT signaling impairs the immunosuppressive activity of TREG cells by blocking forkhead box P3 (FOXP3) transcriptional functions. (C) WNT ligands released by cancer cells can induce canonical WNT signaling in DCs, resulting in increased secretion of interleukin 10 (IL-10), limited production of IL-12, and upregulation of indoleamine 2,3-dioxygenase 1 (IDO1). This favors the generation of TREG cells and consequent inhibition of CTL activity.
Paper: WNT Signaling in Cancer Immunosurveillance. Lorenzo Galluzzi, et al. Trends Cell Biol. ;29(1):44-65. PMC7001864, F3
Pathway figure: Impact of WNT Signaling on Cancer Immunosurveillance
